Rituximab and hyaluronidase
KEGG drug D11393
Also called: Rituxan hycela (TN)

## Properties
- Type: Monoclonal antibody combination
- Component: Rituximab, Hyaluronidase (human recombinant)

## Efficacy
- Antineoplastic

## Diseases
- Follicular lymphoma
- Diffuse large B-cell lymphoma
- Chronic lymphocytic leukemia

## Classification
- Anatomical Therapeutic Chemical (ATC) classification > L ANTINEOPLASTIC AND IMMUNOMODULATING AGENTS > L01 ANTINEOPLASTIC AGENTS > L01F MONOCLONAL ANTIBODIES AND ANTIBODY DRUG CONJUGATES > L01FA CD20 (Clusters of Differentiation 20) inhibitors > L01FA01 Rituximab
- USP drug classification > Antineoplastics > Monoclonal Antibody/Antibody-Drug Conjugate > Anti-CD20 Antibodies > Hyaluronidase/ Rituximab

## Comment
- ATC code: L01FA01
- Product: D11393<US>

## Cross-references
- PubChem: 384585371
